# (Gal)2 (GlcNAc)4 (LFuc)3 (Man)3 (Xyl)1
KEGG glycan G01410

[Properties]
- Mass: 2212.1
- Composition: (Gal)2 (GlcNAc)4 (LFuc)3 (Man)3 (Xyl)1
